# DNA polymerase alpha

Organism: Mus musculus
Source: CORUM
Purification: chromatography technologies;  affinity chromatography technologies
Reference: PMID 2226860

Analysis of the DNA products with poly(dA)-oligo(dT)10 as template-primer revealed that both primase-free DNA polymerase-alpha and the DNA polymerase-alpha-primase complex predominantly synthesized short DNA with less than 30 nucleotides (PMID:2226860).

Subunits (2):
- Pola1 (polymerase (DNA directed), alpha 1): DNA polymerase alpha catalytic subunit
- Pola2 (polymerase (DNA directed), alpha 2): DNA polymerase alpha subunit B

Functions: DNA replication; nucleus
